CATSPERG: pathway-derived functional interactions
Reactome functional interaction network. Organism: Homo sapiens.

CATSPERG is acted on by [expression control] ELF1, YY1.
CATSPERG is functionally linked, without direction, to [same complex] CATSPER1, CATSPER2, CATSPER3, CATSPER4.